SynGO synapse annotation of Ube2n
Organism: Rattus norvegicus
Type: Gene Ontology causal activity model
Rationale: "In vitro ubiquitination assays using purified proteins showed that TRAF6, in conjunction with Ubc13/Uev1A, effectively delivered the ubiquitin moieties to PSD-95, which did not occur when TRAF6, UbK63, Ubc13, Uev1A, or PSD-95 was omitted from the reaction mix (Fig. 3E)." "Interactions between endogenous PSD-95 and TRAF6, Ubc13, Uev1A, or CYLD in mouse forebrain were also detected (Fig. S3 F-I)." "The activity-dependent assembly/disassembly of K63-polyUb chains may involve dynamic regulation of the E2-E3-substrate-DUB multiprotein complex we have identified in the PSD. The Ubc13/Uev1A dimer remains the only known K63-selective E2 that, together with the RING-domain family E3 ligase TRAF6, catalyzes the assembly of K63-polyUb chains on substrates. Our results suggest that the Ubc13/Uev1A-TRAF6 complex binds the PSD-95 NT and delivers ubiquitin moieties to cognate lysine sites.". Experimental description: M&M: "high-density (1 × 106) hippocampal neurons were prepared from E18 rat embryos"

Annotated activities:
1. activity of Ube2n [PMID 28973854]
   part of: regulation protein catabolic process at postsynapse (occurs in glutamatergic synapse (part of hippocampal formation)) [PMID 28973854]

Gene products: Ube2n